Text mining of the figure suggests these Homo sapiens genes: VHL, NEDD8, SAG

Caption: Neddylation and HCC. There are two biological processes taking place in pro-inflammation macrophages. One is related to the transcription factor HIF. HIF-1α can be targeted by pVHL, a substrate receptor of CRL2. Under normoxic conditions, HIF-1α prefers to be hydroxylated and then recognized by pVHL for degradation via the UPS pathway. Under hypoxic conditions, HIFα tends to translocate to the nucleus and form a heterodimer with a HIF1β subunit and transcriptionally regulates a wide spectrum of genes significant for the anti-inflammatory response. The other is about the apoptosis inhibition of pro-inflammation macrophages. SAG, a neddylation E3 ligase, collaborates with UPS to promote survival of infectious macrophages via ubiquitination of Bax and SARM. In contrast, SAG knockdown leads to the accumulation of proapoptotic Bax and SARM and breaks the balance between antiapoptotic Bcl-2 and Bax in the mitochondria, which induces the death of macrophages.
Paper: Neddylation: A Versatile Pathway Takes on Chronic Liver Diseases. Jiping Yao, et al. Front Med (Lausanne). 2020;7:586881. PMC7604315, Figure 2
Pathway figure: Neddylation and HCC
